EIF5A hypusination in Mycosarcoma maydis (Corn smut fungus) (Ustilago maydis)

Class: Protein modification

Member: Deoxyhypusine hydroxylase, gene LIA1, UniProt Q4PHU4, EC 1.14.99.29
  [eIF5A protein]-deoxyhypusine + AH2 + O2 = [eIF5A protein]-hypusine + A + H2O [RHEA:14101]
  Cofactors: Fe(2+)
  Location: Cytoplasm. Nucleus
  Function: Catalyzes the hydroxylation of the N(6)-(4-aminobutyl)-L-lysine intermediate to form hypusine, an essential post-translational modification only found in mature eIF-5A factor.
  Evidence for the pathway: by sequence model
